MNXR205063: reaction in the MetaNetX namespace

Reaction: (9Z,12Z)-octadecadienoate + H(+) + CoA = linoleoyl-CoA + H2O
Mass and charge balanced.
Compounds:
- (9Z,12Z)-octadecadienoate (MNXM1108069; chebi:30245), C18H31O2, charge -1, SMILES CCCCC/C=C\C/C=C\CCCCCCCC(=O)[O-]
- H(+) (MNXM1; mnx:PROTON), H, charge 1, SMILES [H+]
- CoA (MNXM727276; chebi:57287), C21H32N7O16P3S, charge -4, SMILES CC(C)(COP(=O)([O-])OP(=O)([O-])OC[C@H]1O[C@@H](N2C=NC3=C2N=CN=C3N)[C@H](O)[C@@H]1OP(=O)([O-])[O-])[C@@H](O)C(=O)NCCC(=O)NCCS
- linoleoyl-CoA (named as in the source reaction)
- H2O (WATER; mnx:WATER), H2O, charge 0, SMILES [H]O[H]

The same reaction in each source database:
- VMH HMR_0398: Water + linoleic coenzyme A => h + Coenzyme A + linoleate
